Enzyme: tryptophanase
EC 4.1.99.1
Class: Lyases > Carbon-carbon lyases > Other carbon-carbon lyases
Systematic name: L-tryptophan indole-lyase (deaminating; pyruvate-forming)
Also called: L-tryptophanase; L-tryptophan indole-lyase (deaminating); TNase

[Reaction]
* L-tryptophan + H2O = indole + pyruvate + NH3 (overall reaction)
* (1a) L-tryptophan = indole + 2-aminoprop-2-enoate
* (1b) 2-aminoprop-2-enoate = 2-iminopropanoate (spontaneous)
* (1c) 2-iminopropanoate + H2O = pyruvate + NH3 (spontaneous)

[Reactions in KEGG]
* 2-Iminopropanoate + H2O <=> Pyruvate + Ammonia (R11099)
* L-Tryptophan + H2O <=> Indole + Pyruvate + Ammonia (R00673)
* L-Tryptophan <=> Indole + Dehydroalanine (R12758)
* Dehydroalanine <=> 2-Iminopropanoate (R11100)

[Substrates]
* L-tryptophan; H2O; 2-aminoprop-2-enoate; 2-iminopropanoate

[Products]
* indole; pyruvate; NH3; 2-aminoprop-2-enoate; 2-iminopropanoate

[Pathways]
* Tryptophan metabolism (map00380)
* Metabolic pathways (map01100)

[Comment]
* A pyridoxal-phosphate protein, requiring K+. The enzyme cleaves a carbon-carbon bond, releasing indole and an unstable enamine product that tautomerizes to an imine form, which undergoes a hydrolytic deamination to form pyruvate and ammonia. The latter reaction, which can occur spontaneously, can also be catalysed by EC 3.5.99.10, 2-iminobutanoate/2-iminopropanoate deaminase. Also catalyses 2,3-elimination and beta-replacement reactions of some indole-substituted tryptophan analogues of L-cysteine, L-serine and other 3-substituted amino acids.

[Orthologs]
* tryptophanase (tnaA, K01667): E. coli tnaA

[History]
* EC 4.1.99.1 created 1972

[References]
* BURNS RO and DEMOSS RD. Properties of tryptophanase from Escherichia coli. Biochim Biophys Acta 65:233-44 (1962) PMID:14017164
* NEWTON WA et al. PROPERTIES OF CRYSTALLINE TRYPTOPHANASE. J Biol Chem 240:1211-8 (1965) PMID:14284727
* Cowell JL et al. Tryptophanase from Aeromonas liquifaciens. Purification, molecular weight and some chemical, catalytic and immunological properties. Biochim Biophys Acta 315:449-463 (1973)
* Snell EE. Tryptophanase: structure, catalytic activities, and mechanism of action. Adv Enzymol Relat Areas Mol Biol 42:287-333 (1975) PMID:236639
